CTP biosynthesis via de novo pathway in Flavobacterium psychrophilum (strain ATCC 49511 / DSM 21280 / CIP 103535 / JIP02/86)

Class: Pyrimidine metabolism

Sub-pathway: UDP from UMP (UMPK route)
Step 1 of 1: Uridylate kinase, gene pyrH (FP0435), UniProt A6GWS3, EC 2.7.4.22
  UMP + ATP = UDP + ADP [RHEA:24400]
  Regulation: Inhibited by UTP.
  Location: Cytoplasm
  Function: Catalyzes the reversible phosphorylation of UMP to UDP.
  Evidence for the pathway: by sequence model

Sub-pathway: CTP from UDP
Step 2 of 2: CTP synthase, gene pyrG (FP1899), UniProt A6H0U1, EC 6.3.4.2
  UTP + L-glutamine + ATP + H2O = CTP + L-glutamate + ADP + phosphate + 2 H(+) [RHEA:26426]
  L-glutamine + H2O = L-glutamate + NH4(+) [RHEA:15889]
  UTP + NH4(+) + ATP = CTP + ADP + phosphate + 2 H(+) [RHEA:16597]
  Regulation: Allosterically activated by GTP, when glutamine is the substrate; GTP has no effect on the reaction when ammonia is the substrate. The allosteric effector GTP functions by stabilizing the protein conformation that binds the tetrahedral intermediate(s) formed during glutamine hydrolysis. Inhibited by the product CTP, via allosteric rather than competitive inhibition.
  Evidence for the pathway: by sequence model
